Reactions recorded in ECMDB (Escherichia coli K-12 MG1655)

2-Aceto-2-hydroxy-butyrate + NADPH + Hydrogen ion => NADP + (R) 2,3-Dihydroxy-3-methylvalerate (PW_R002926)
D-Glyceraldehyde 3-phosphate <=> Dihydroxyacetone phosphate (PW_R002936)
D-tagatofuranose 6-phosphate => β-D-glucose 6-phosphate (PW_R002939)
D-tagatofuranose 6-phosphate + Adenosine triphosphate => Adenosine diphosphate + Hydrogen ion + D-tagatofuranose 1,6-bisphosphate + ADP (PW_R002944)
Alpha-D-glucose 6-phosphate => α-D-glucose 1-phosphate (PW_R002947)
beta-D-Galactose => Alpha-D-Galactose
β-D-glucose 6-phosphate <=> D-tagatofuranose 6-phosphate (PW_R002958)
D-tagatofuranose 6-phosphate => α-D-mannose 6-phosphate (PW_R002959)
D-Mannose 1-phosphate + Guanosine triphosphate + Hydrogen ion => Pyrophosphate + Guanosine diphosphate mannose (PW_R002961)
GDP-4-Dehydro-6-deoxy-D-mannose + NADPH + Hydrogen ion => GDP-L-Fucose + NADP (PW_R002963)
D-allulose 6-phosphate + D-Allulose-6-phosphate => D-tagatofuranose 6-phosphate (PW_R002966)
L-fuculose 1-phosphate + L-Fuculose 1-phosphate => Dihydroxyacetone phosphate + (S)-lactaldehyde + Lactaldehyde
Adenosine triphosphate + keto-L-rhamnulose => L-fuculose 1-phosphate + Adenosine diphosphate + Hydrogen ion + L-Fuculose 1-phosphate + ADP (PW_R002973)
L-Lactic acid + oxidized electron acceptor => Reduced acceptor + Pyruvic acid
2 Glyoxylic acid + Hydrogen ion => Carbon dioxide + Tartronate semialdehyde
Tartronate semialdehyde + NADH + Hydrogen ion => NAD + Glyceric acid
Glyceric acid + Adenosine triphosphate => Adenosine diphosphate + Hydrogen ion + 3-Phosphoglyceric acid + ADP + 3-Phosphoglycerate
Pantetheine + Water => Pantothenic acid + Cysteamine (PW_R002989)
Pantothenic acid + Adenosine triphosphate => D-4'-Phosphopantothenate + Adenosine diphosphate + ADP (PW_R002990)
Cytidine triphosphate + D-4'-Phosphopantothenate + L-Cysteine => Cytidine monophosphate + Pyrophosphate + 4-Phosphopantothenoylcysteine (PW_R002991)
Pantetheine + Adenosine triphosphate => Pantetheine 4'-phosphate + Adenosine diphosphate + pantotheine 4'-phosphate + ADP (PW_R002992)
Adenosine triphosphate + D-Pantothenoyl-L-cysteine => Adenosine diphosphate + 4-Phosphopantothenoylcysteine + ADP (PW_R002994)
Dephospho-CoA + Water <=> Pantetheine 4'-phosphate + Adenosine monophosphate + pantotheine 4'-phosphate (PW_R002997)
a-Kdo-(2->4)-a-Kdo-(2->6)-lipid IVA + dodecanoyl-[acp]  => Lauroyl-KDO2-lipid IV(A) + a holo-[acyl-carrier protein] (PW_R003036)
Lauroyl-KDO2-lipid IV(A) + myristoyl-[acp] => a holo-[acyl-carrier protein] + (KDO)2-lipid A (PW_R003037)
(KDO)2-lipid A + ADP-L-glycero-beta-D-manno-heptose => Hydrogen ion + Adenosine diphosphate + heptosyl-Kdo2-lipid A + ADP + Heptosyl-KDO2-lipid A (PW_R003038)
heptosyl-Kdo2-lipid A + ADP-L-glycero-beta-D-manno-heptose + Heptosyl-KDO2-lipid A => Adenosine diphosphate + Hydrogen ion + (heptosyl)2-Kdo2-lipid A + ADP (PW_R003039)
Bilirubin diglucuronide + Water => Benzyl alcohol + D-glucuronate (PW_R003056)
aldehydo-D-galacturonate => D-tagaturonate + D-Tagaturonate (PW_R003063)
2-Dehydro-3-deoxy-D-galactonate + Adenosine triphosphate + 2-Keto-3-deoxy-D-gluconic acid => Hydrogen ion + 2-Keto-3-deoxy-6-phosphogluconic acid + Adenosine diphosphate + ADP (PW_R003064)
S-ribosyl-L-homocysteine => Homocysteine + autoinducer 2 (PW_R003068)
(2R,4S)-2-methyl-2,3,3,4-tetrahydroxytetrahydrofuran + Adenosine triphosphate + (2R,4S)-2-Methyl-2,3,3,4-tetrahydroxytetrahydrofuran => Adenosine diphosphate + Hydrogen ion + (4S)-4-hydroxy-2,3-pentanedione 5-phosphate + ADP (PW_R003071)
(4S)-4-hydroxy-2,3-pentanedione 5-phosphate => 3-hydroxy-2,4-pentanedione 5-phosphate (PW_R003072)
CDP-DG(18:1(11Z)/16:0) + L-Serine => Cytidine monophosphate + Hydrogen ion + PS(18:1(11Z)/16:0)
Hydrogen ion + PS(19:0/17:0) => Carbon dioxide + PE(19:0/17:0)
N-Acetyl-D-Glucosamine 6-Phosphate + Water => Acetic acid + Glucosamine 6-phosphate (PW_R003304)
Glucosamine 6-phosphate + Water => Ammonium + D-tagatofuranose 6-phosphate
D-tagatofuranose 6-phosphate + L-Glutamine <=> Glucosamine 6-phosphate + L-Glutamic acid + L-Glutamate (PW_R003307)
N-Acetyl-D-glucosamine + Adenosine triphosphate + N-Acetylglucosamine => N-Acetyl-D-Glucosamine 6-Phosphate + Adenosine diphosphate + Hydrogen ion + ADP (PW_R003308)
Chitin + Water => Chitobiose + Chitin (PW_R003310)
N-Acetyl-glucosamine 1-phosphate + Uridine triphosphate + Hydrogen ion => Uridine diphosphate-N-acetylglucosamine + Pyrophosphate (PW_R003314)
L-Glutamic acid + L-Glutamate <=> O-Phospho-4-hydroxy-L-threonine
2-Oxo-3-hydroxy-4-phosphobutanoic acid + L-Glutamic acid + L-Glutamate <=> O-Phospho-4-hydroxy-L-threonine + Oxoglutaric acid
α-D-glucose 6-phosphate + Mannose 6-phosphate => α-D-glucose 1-phosphate (PW_R003348)
Alpha-D-glucose 1-phosphate + Adenosine triphosphate => ADP-Glucose + Pyrophosphate (PW_R003349)
D-tagatofuranose 6-phosphate => beta-D-Glucose 6-phosphate (PW_R003350)
α-D-mannose 1-phosphate + Guanosine triphosphate + Hydrogen ion => Guanosine diphosphate mannose + Pyrophosphate (PW_R003361)
GDP-4-dehydro-6-deoxy-α-D-mannose + NADPH + Hydrogen ion => NADP + GDP-β-L-fucose (PW_R003363)
a malonyl-[acp] + Hydrogen ion + Acetyl-CoA => Carbon dioxide + Coenzyme A + acetoacetyl-[acp] (PW_R003385)
a (3R)-hydroxy cis Δ5-dodecenoyl-[acp] => Water + trans-Δ3-cis-Δ5-dodecenoyl-[acp]
Guanosine triphosphate + Water => Formic acid + Hydrogen ion + 7,8-dihydroneopterin 3'-triphosphate (PW_R003396)
Chorismate + L-Glutamine => L-Glutamic acid + 4-amino-4-deoxychorismate + L-Glutamate + 4-Amino-4-deoxychorismate (PW_R003403)
D-Ribose-5-phosphate + Adenosine triphosphate => Hydrogen ion + Adenosine monophosphate + Phosphoribosyl pyrophosphate (PW_R003406)
D-Ribose-5-phosphate => Ribose-1-phosphate (PW_R003407)
Phosphoribosyl pyrophosphate + Water + L-Glutamine => 5-Phosphoribosylamine + L-Glutamic acid + Pyrophosphate + L-Glutamate (PW_R003410)
AICAR + 10-Formyltetrahydrofolate + N10-Formyl-THF => FAICAR + tetrahydropteroyl mono-L-glutamate (PW_R003421)
N(6)-(1,2-dicarboxyethyl)AMP + Adenylsuccinic acid => Fumaric acid + Adenosine monophosphate
Glycerol 3-phosphate + menaquinone-8 => Menaquinol 8 + Dihydroxyacetone phosphate
Glycerol + Adenosine triphosphate => Hydrogen ion + Adenosine diphosphate + Glycerol 3-phosphate + ADP (PW_R003443)
beta-D-Glucose 6-phosphate => beta-D-Fructose 6-phosphate (PW_R003448)